MNXR164669: sterol O-acyltransferase

Reaction: CoA (MNXM727276) + a long-chain 3-hydroxysterol ester (MNXM743915) = a long-chain fatty acyl-CoA (MNXM734221) + a sterol (MNXM740643)
Not balanced or not checked.
Compounds:
- CoA (MNXM727276; chebi:57287), C21H32N7O16P3S, charge -4, SMILES CC(C)(COP(=O)([O-])OP(=O)([O-])OC[C@H]1O[C@@H](N2C=NC3=C2N=CN=C3N)[C@H](O)[C@@H]1OP(=O)([O-])[O-])[C@@H](O)C(=O)NCCC(=O)NCCS
- a long-chain 3-hydroxysterol ester (MNXM743915; metacycM:Long-Chain-Steryl-Esters), C32H54O2*2, charge 0, SMILES [*]CCCCCCCCCCCCC(=O)OC1CCC2(C)C(CCC3C4CCC([*])C4(C)CCC32)C1
- a long-chain fatty acyl-CoA (MNXM734221; metacycM:Long-Chain-Acyl-CoAs), C34H55N7O17P3S*, charge -4, SMILES [*]CCCCCCCCCCCCC(=O)SCCNC(=O)CCNC(=O)[C@H](O)C(C)(C)COP(=O)([O-])OP(=O)([O-])OC[C@H]1O[C@@H](N2C=NC3=C2N=CN=C3N)[C@H](O)[C@@H]1OP(=O)([O-])[O-]
- a sterol (MNXM740643; chebi:15889), C19H31O*, charge 0, SMILES [*]C1CCC2C3CCC4CC(O)CCC4(C)C3CCC12C
EC numbers: 2.3.1.26 (sterol O-acyltransferase)

The same reaction in each source database:
- MetaCyc RXN-20233: a long-chain fatty acyl-CoA + a sterol => a long-chain 3-hydroxysterol ester + coenzyme A
